L-histidine degradation into L-glutamate in Vibrio parahaemolyticus serotype O3:K6 (strain RIMD 2210633)

Class: Amino-acid degradation

Sub-pathway: N-formimidoyl-L-glutamate from L-histidine
Step 1 of 3: Histidine ammonia-lyase, gene hutH (VP1273), UniProt Q87Q77, EC 4.3.1.3
  L-histidine = trans-urocanate + NH4(+) [RHEA:21232]
  Location: Cytoplasm
  Evidence for the pathway: by sequence model
Step 2 of 3: Urocanate hydratase, gene hutU (VP1274), UniProt Q87Q76, EC 4.2.1.49
  4-imidazolone-5-propanoate = trans-urocanate + H2O [RHEA:13101]
  Cofactors: NAD(+)
  Location: Cytoplasm
  Function: Catalyzes the conversion of urocanate to 4-imidazolone-5-propionate.
  Evidence for the pathway: by sequence model
Step 3 of 3: Imidazolonepropionase, gene hutI (VP1276), UniProt Q87Q74, EC 3.5.2.7
  4-imidazolone-5-propanoate + H2O = N-formimidoyl-L-glutamate [RHEA:23660]
  Cofactors: Zn(2+), Fe(3+)
  Location: Cytoplasm
  Function: Catalyzes the hydrolytic cleavage of the carbon-nitrogen bond in imidazolone-5-propanoate to yield N-formimidoyl-L-glutamate. It is the third step in the universal histidine degradation pathway.
  Evidence for the pathway: by sequence model

Sub-pathway: L-glutamate from N-formimidoyl-L-glutamate (hydrolase route)
Step 1 of 1: Formimidoylglutamase, gene hutG (VP1275), UniProt Q87Q75, EC 3.5.3.8
  N-formimidoyl-L-glutamate + H2O = formamide + L-glutamate [RHEA:22492]
  Cofactors: Mn(2+)
  Evidence for the pathway: by sequence model
